MNXR168810: reaction in the MetaNetX namespace

Reaction: aminopyrrolnitrin + H(+) + 2 O2 + NADPH = pyrrolnitrin + NADP(+) + 2 H2O
Mass and charge balanced.

The same reaction in each source database:
- Rhea 46136: aminopyrrolnitrin + NADPH + 2 O2 + H(+) = pyrrolnitrin + NADP(+) + 2 H2O
